Category: CYP24, CYP26 and CYP27 families
Organism: Homo sapiens
Source: scConnect, family

Members (7):
CYP24A1, CYP26A1, CYP26B1, CYP26C1, CYP27A1, CYP27B1, CYP27C1